Regulon: T-box(Asn) regulon
Species: Streptococcus mutans UA159
Database: RegPrecise 3
Biological process: Amino acid metabolism
Effector: Asn-tRNA
Regulator family: RF00230
Regulog: T-box(Asn) - Streptococcaceae
Regulator type: RNA regulatory element
Size: 4 genes in 1 operons
Method: comparative genomics reconstruction; positions are relative to the first gene's start codon

Regulated operons:
Operon aspS2-gatC-gatA-gatB
  Element: ATTAAATATGAAGAG... at -244 (score 75.7)
  aspS2 (SMU.1822): Aspartyl-tRNA synthetase (EC 6.1.1.12)
  gatC (SMU.1821c): Aspartyl-tRNA(Asn) amidotransferase subunit C (EC 6.3.5.6) @ Glutamyl-tRNA(Gln) amidotransferase subunit C (EC 6.3.5.7)
  gatA (SMU.1820c): Aspartyl-tRNA(Asn) amidotransferase subunit A (EC 6.3.5.6) @ Glutamyl-tRNA(Gln) amidotransferase subunit A (EC 6.3.5.7)
  gatB (SMU.1819): Aspartyl-tRNA(Asn) amidotransferase subunit B (EC 6.3.5.6) @ Glutamyl-tRNA(Gln) amidotransferase subunit B (EC 6.3.5.7)
